LAMA1 (laminin, alpha 1)
Signalling relations curated in SPIKE. Organism: Homo sapiens.

Interacts with: HSPG2 (IP) [PMID 16713569]; FBLN2 (IP) [PMID 16713569]